8-bromocyclic GMP
Mus musculus, Comparative Toxicogenomics Database, MeSH C016276

8-bromocyclic GMP results in increased expression of mRNA:
- Il4 (PMID 16533816)

8-bromocyclic GMP affects the localization of protein:
- Nfatc1 (PMID 16533816)

Interactions in context:
- 8-bromocyclic GMP inhibits the reaction [TNF protein results in increased activity of CASP3 protein] (PMID 9388267)
- KT 5823 inhibits the reaction [8-bromocyclic GMP inhibits the reaction [TNF protein results in increased activity of CASP3 protein]] (PMID 9388267)
- Cyclosporine inhibits the reaction [8-bromocyclic GMP results in increased expression of IL4 mRNA] (PMID 16533816)
- [1-Methyl-3-isobutylxanthine co-treated with 8-bromocyclic GMP] results in increased expression of PDE5A protein (PMID 20613715)
- [1-Methyl-3-isobutylxanthine co-treated with 8-bromocyclic GMP] results in increased expression of PDE5A protein modified form (PMID 20613715)
- [1-Methyl-3-isobutylxanthine co-treated with 8-bromocyclic GMP] results in increased expression of SCNN1B protein (PMID 20613715)

Effects on cell and tissue processes:
- 8-bromocyclic GMP inhibits the reaction [TNF protein results in increased apoptotic process], in Hepatocytes, Cells, Cultured (PMID 9388267)
- KT 5823 inhibits the reaction [8-bromocyclic GMP inhibits the reaction [TNF protein results in increased apoptotic process]], in Hepatocytes, Cells, Cultured (PMID 9388267)
